Cell-nonautonomous control of the UPR and HSR
Cell-nonautonomous control of the UPR. Gabriela Martínez, et al. EMBO Rep. 2012 Sep;13(9):767-768. PMC3432808, Figure 1

Cell-nonautonomous control of the UPR and HSR. (A) Organismal control of UPR responses in peripheral tissue by the nervous system in adult Caenorhabditis elegans. The activity of OCTR-1, expressed in sensory neurons, represses the IRE1/XBP1 pathway, modulating innate immunity. PMK-1 might also modulate this pathway. (B) A related pathway also operates to control innate immunity during C. elegans development, involving the direct regulation of a non-canonical UPR response (abu genes). This pathway might be regulated by the phagocytic receptor CED-1, and does not engage a classical UPR response. (C) The HSR is negatively regulated by thermosensory neurons though GCY-8 and is modulated by the dauer pheromone. A feedback loop from peripheral tissue to sensory neurons modulates behavioural responses against fluctuations in body temperature. CED-1, cell death abnormal 1; GCY-8, guanylyl cyclase 8; HSR, heat shock response; IRE1, inositol-requiring enzyme 1; OCTR-1, octopamine receptor 1; PMK-1, mitogen-activated kinase 1; UPR, unfolded protein response; XBP1, X-box binding protein 1.

Candidate Caenorhabditis elegans genes, from OCR of the figure and alias matching: pmk-1, ire-1, xbp-1, ced-1, octr-1, gcy-8, hsf-1
